SPAG6 (Homo sapiens): relations recorded in Comparative Toxicogenomics Database
Pathway Commons computed the links between genes from records about chemicals. Many just mean that two genes share a chemical or a treatment in the cited papers.

SPAG6 has its expression controlled by NOG [PMID 27188386].
SPAG6 is affected by acetylsalicylic acid [PMID 11906190]; aflatoxin B1 [PMID 27153756]; benzo[a]pyrene [PMID 17879257, 22316170]; bis(2-ethylhexyl) phthalate [PMID 31163220]; bisphenol A [PMID 31601247]; cadmium atom [PMID 35301059]; dorsomorphin [PMID 27188386]; entinostat [PMID 27188386]; fulvestrant [PMID 31601247]; mercury dibromide [PMID 26272509, 27188386]; methylmercury chloride [PMID 28001369]; phenylmercury acetate [PMID 26272509, 27188386]; valproic acid [PMID 19101580, 23179753, 24383497, 24935251, 25192806, 25979313 and 3 more]; vorinostat [PMID 27188386].